EC 2.4.1.17: glucuronosyltransferase (BRENDA) (part 11 of 18)

Nishimura, M.; Koeda, A.; Shimizu, T.; Nakayama, M.; Satoh, T.; Narimatsu, S.; Naito, S. Comparison of inducibility of sulfotransferase and UDP-glucuronosyltransferase mRNAs by prototypical microsomal enzyme inducers in primary cultures of human and cynomolgus monkey hepatocytes (2008), Drug Metab. Pharmacokinet., 23, 45-53.
Organisms: Homo sapiens, Macaca fascicularis
Protein: female and male Caucasians [Homo sapiens]; Q9TSL7, Q9TSL9, Q9TSM0 (Q9TSL7: isozyme UGT1A1; female and male cynomolgus monkeys; Q9TSL9: isozyme UGT1A6; female and male cynomolgus monkeys; Q9TSM0: isozyme UGT1A9; female and male cynomolgus monkeys) [Macaca fascicularis]
Natural substrates and products: UDP-D-glucuronate + acceptor -> UDP + acceptor beta-D-glucuronoside [Homo sapiens, Macaca fascicularis]
Activators (+): especially rifampicin, dexamethasone, and also omeprazole induce the expression of isozyme UGT1A1, and to a lesser extent of isozymes UGT1A6 and UGT1A9, overview [Macaca fascicularis]; rifampicin, dexamethasone, and especially omeprazole induce the expression of isozyme UGT1A1, and to a much lesser extent of isozymes UGT1A6 and UGT1A9, overview [Homo sapiens]
Localisation: microsome [Homo sapiens, Macaca fascicularis]
Source tissue: hepatocyte (primary culture) [Homo sapiens, Macaca fascicularis]
Cloning: DNA and amino acid sequence determination, realtime RT-PCR analysis [Macaca fascicularis]; realtime RT-PCR analysis [Homo sapiens]
Names used: UDP-glucuronosyltransferase [Homo sapiens, Macaca fascicularis]

Hanioka, N.; Takeda, Y.; Tanaka-Kagawa, T.; Hayashi, K.; Jinno, H.; Narimatsu, S. Interaction of bisphenol A with human UDP-glucuronosyltransferase 1A6 enzyme (2008), Environ. Toxicol., 23, 407-412.
Organisms: Homo sapiens
Protein: UGT1A6 (P19224) (isozyme UGT1A6)
Natural substrates and products: UDP-D-glucuronate + serotonin -> UDP + serotonin beta-D-glucuronoside (isozyme UGT1A6)
Substrates and products: UDP-D-glucuronate + 4-methylumbelliferone -> UDP + 4-methylumbelliferyl beta-D-glucuronoside (isozyme UGT1A6)
Metals and ions: Mg2+
Inhibitors (-): bisphenol A (i.e. BPA, inhibits glucuronidation of serotonin and 4-methylumbelliferone)
Ki: inhibition kinetics of bisphenol A with isozymes UGT1A6; 0.0723 mM for bisphenol A (pH 7.4, 37°C, noncompetitive versus 4-methylumbelliferone, liver microsomes); 0.08 mM for bisphenol A (pH 7.4, 37°C, mixed type inhibition versus 4-methylumbelliferone, recombinant isozyme UGT1A6 expressed in yeast microsomes); 0.0849 mM for bisphenol A (pH 7.4, 37°C, competitive versus serotonin, liver microsomes); 0.085 mM for bisphenol A (pH 7.4, 37°C, competitive versus serotonin, recombinant isozyme UGT1A6 expressed in yeast microsomes)
IC50: 0.0425 mM for bisphenol A (pH 7.4, 37°C, versus 4-methylumbelliferone, recombinant isozyme UGT1A6 expressed in yeast microsomes); 0.0655 mM for bisphenol A (pH 7.4, 37°C, versus serotonin, recombinant isozyme UGT1A6 expressed in yeast microsomes); 0.156 mM for bisphenol A (pH 7.4, 37°C, versus serotonin, liver microsomes); 0.163 mM for bisphenol A (pH 7.4, 37°C, versus 4-methylumbelliferone, liver microsomes)
Localisation: microsome
Source tissue: liver
pH optimum: 7.4 (assay at)
Temperature optimum: 37 °C (asay at)
Names used: UDP-glucuronosyltransferase 1A6; UGT1A6

Davis, B.D.; Brodbelt, J.S. Regioselectivity of human UDP-glucuronosyl-transferase 1A1 in the synthesis of flavonoid glucuronides determined by metal complexation and tandem mass spectrometry (2008), J. Am. Soc. Mass Spectrom., 19, 246-256.
Organisms: Homo sapiens
Substrates and products: ten flavonoid aglycons are used as substrates, spanning the subclasses of flavones, flavonols, and flavanones. The products are characterized by LC-MS and LC-MSn, with post-column cobalt complexation employed to pinpoint the specific sites of conjugation. The dissociation of complexes of the form [Co(II) (flavonoid glucuronide-H) (4,7-diphenyl-1,10-phenanthroline)2]+ allow identification of the products and differentiation of isomers. The correlation between glycosylation site and elution order is used to provide additional structural confirmation. Flavonoids lacking a 3' hydroxyl group are glucuronidated only at position 7, while those containing this functionality also form 3'-O-glucuronides and sometimes 4'-O-glucuronides, thus supporting the conclusion that the presence or absence of the 3'-OH group is the major determinant of the regioselectivity of glucuronidation. Moreover, the specific distribution of multiple glucuronide products, 7-O, 3'-O, 4'-O, is governed by the subclass of flavonoid, structure-activity relationships, overview; UDP-D-glucuronate + acacetin -> UDP + acacetin 7-O-beta-D-glucuronoside; UDP-D-glucuronate + acceptor -> UDP + acceptor beta-D-glucuronoside; UDP-D-glucuronate + apigenin -> UDP + apigenin 7-O-beta-D-glucuronoside; UDP-D-glucuronate + eriodictyol -> UDP + eriodictyol 7-O-beta-D-glucuronoside; UDP-D-glucuronate + hesperetin -> UDP + hesperetin 7-O-beta-D-glucuronoside; UDP-D-glucuronate + homoeriodictyol -> UDP + homoeriodictyol 7-O-beta-D-glucuronoside; UDP-D-glucuronate + kaempferol -> UDP + kaempferol 7-O-beta-D-glucuronoside; UDP-D-glucuronate + luteolin -> UDP + luteolin 7-O-beta-D-glucuronoside; UDP-D-glucuronate + myricetin -> UDP + myricetin 7-O-beta-D-glucuronoside; UDP-D-glucuronate + naringenin -> UDP + naringenin 7-O-beta-D-glucuronoside; UDP-D-glucuronate + quercetin -> UDP + quercetin 7-O-beta-D-glucuronoside
pH optimum: 7 (assay at)
Temperature optimum: 37 °C (assay at)
Names used: UDP-glucuronosyl-transferase 1A1; UGT1A1

Chouinard, S.; Barbier, O.; Belanger, A. UDP-glucuronosyltransferase 2B15 (UGT2B15) and UGT2B17 enzymes are major determinants of the androgen response in prostate cancer LNCaP cells (2007), J. Biol. Chem., 282, 33466-33474.
Organisms: Homo sapiens
Protein: UGT2B17 (O75795), UGT2B15 (P54855) (UGT2B17 (O75795): isozyme UGT2B17; isozyme UGT2B17; UGT2B15 (P54855): isozyme UGT2B15; isozyme UGT2B15)
Natural substrates and products: isozyme UGT2B15 is a critical enzyme for the local inactivation of androgens and major determinants of the androgen response in prostate cancer LNCaP cells, overview; isozyme UGT2B17 is a critical enzyme for the local inactivation of androgens and major determinants of the androgen response in prostate cancer LNCaP cells, overview; UDP-D-glucuronate + androstane-3alpha,17beta-diol -> UDP + ? (in epithelial cells of the human prostate); UDP-D-glucuronate + androsterone -> UDP + androsterone 3-O-beta-D-glucuronoside (in epithelial cells of the human prostate); UDP-D-glucuronate + dihydrotestosterone -> UDP + dihydrotestosterone 17-O-beta-D-glucuronoside (in epithelial cells of the human prostate)
Substrates and products: UDP-D-glucuronate + androstane-3alpha,17beta-diol -> UDP + ?; UDP-D-glucuronate + androsterone -> UDP + androsterone 3-O-beta-D-glucuronoside; UDP-D-glucuronate + dihydrotestosterone -> UDP + dihydrotestosterone 17-O-beta-D-glucuronoside
Metals and ions: Mg2+
Source tissue: epithelial cell; LNCaP cell; prostate cancer cell; prostate gland
Variants: suppression of isozyme UGT2B15 by RNAsi leading to 70% reduction of the UGT mRNA levels and over 75% reduction of glucuronidation of androgens in prostate cancer LNCaP cells; suppression of isozyme UGT2B17 by RNAsi leading to 70% reduction of the UGT mRNA levels and over 75% reduction of glucuronidation of androgens in prostate cancer LNCaP cells
pH optimum: 7.4 (assay at)
Temperature optimum: 37 °C (assay at)
Cloning: isozyme UGT2B15, sequence comparisons, realtime PCR expression analysis; isozyme UGT2B17, sequence comparisons, realtime PCR expression analysis
Names used: UDP-glucuronosyltransferase 2B15; UDP-glucuronosyltransferase 2B17; UGT2B15; UGT2B17; uridine diphosphate-glucuronosyltransferase 2 B15

Li, D.; Fournel-Gigleux, S.; Barre, L.; Mulliert, G.; Netter, P.; Magdalou, J.; Ouzzine, M. Identification of aspartic acid and histidine residues mediating the reaction mechanism and the substrate specificity of the human UDP-glucuronosyltransferases 1A (2007), J. Biol. Chem., 282, 36514-36524.
Organisms: Homo sapiens
Protein: UGT1A6 (P19224), UGT1A1 (P22309), UGT1A4 (P22310), UGT1A3 (P35503) (UGT1A6 (P19224): isozyme UGT1A6; diverse isozymes; UGT1A1 (P22309): isozyme UGT1A1; isozyme UGT1A1; UGT1A4 (P22310): isozyme UGT1A4; diverse isozymes; UGT1A3 (P35503): isozyme UGT1A3; isozyme UGT1A3)
Reaction and mechanism: UDP-alpha-D-glucuronate + acceptor = UDP + acceptor beta-D-glucuronoside (aspartic acid residues, especially Asp150 and Asp488, and histidine residues mediate the acid-base reaction mechanism and the substrate specificity of the human subfamily of UDP-D-glucuronosyltransferases 1A catalyzing the nucleophilic attack of phenolic xenobiotics on UDP-D-glucuronic acid, leading to the formation of water-soluble glucuronides, overview)
Natural substrates and products: UDP-D-glucuronate + acceptor -> UDP + acceptor beta-D-glucuronoside
Substrates and products: UGT1A1 substrate specificity, overview; UDP-D-glucuronate + 1-naphthol -> UDP + 1-naphthyl beta-D-glucuronoside (isozyme UGT1A1); UDP-D-glucuronate + 2-hydroxyestradiol -> UDP + 2-hydroxyestradiol beta-D-glucuronoside (isozyme UGT1A1); UDP-D-glucuronate + 2-hydroxyestrone -> UDP + 2-hydroxyestrone beta-D-glucuronoside (isozyme UGT1A1); UDP-D-glucuronate + 4-methylumbelliferone -> UDP + 4-methylumbelliferone beta-D-glucuronoside (isozyme UGT1A1); UDP-D-glucuronate + 4-methylumbelliferone -> UDP + 4-methylumbelliferone beta-D-glucuronoside (isozyme UGT1A6); UDP-D-glucuronate + 4-nitrophenol -> UDP + 4-nitrophenyl beta-D-glucuronoside (isozyme UGT1A1); UDP-D-glucuronate + beta-D-estradiol -> UDP + beta-estradiol 3-O-beta-D-glucuronoside (isozyme UGT1A1); UDP-D-glucuronate + eugenol -> UDP + eugenol beta-D-glucuronoside (isozyme UGT1A1); UDP-D-glucuronate + octylgallate -> UDP + octylgallate beta-D-glucuronoside (isozyme UGT1A1); UDP-D-glucuronate + scopoletin -> UDP + scopoletin beta-D-glucuronoside (isozyme UGT1A1)
Metals and ions: Mg2+
KM: kinetics of wild-type UGT1A6 and mutants, overview; 0.00012 mM for 4-Methylumbelliferone (pH 7.4, 37°C, recombinant wild-type isozyme UGT1A6); 0.00025 mM for UDP-D-glucuronate (pH 7.4, 37°C, recombinant wild-type isozyme UGT1A6)
Variants: D145A (site-directed mutagenesis, mutation of isozyme UGT1A6 leading to reduced glucuronidation activity and altered kinetics compared to the wild-type enzyme); D150A (site-directed mutagenesis, mutation of isozyme UGT1A6, inactive mutant); D357A (site-directed mutagenesis, mutation of isozyme UGT1A6 leading to reduced glucuronidation activity and altered kinetics compared to the wild-type enzyme); D394A (site-directed mutagenesis, mutation of isozyme UGT1A6 leading to slightly reduced glucuronidation activity and altered kinetics compared to the wild-type enzyme); D397A (site-directed mutagenesis, mutation of isozyme UGT1A6 leading to reduced glucuronidation activity and altered kinetics compared to the wild-type enzyme); D420A (site-directed mutagenesis, mutation of isozyme UGT1A6 leading to reduced glucuronidation activity and altered kinetics compared to the wild-type enzyme); D447A (site-directed mutagenesis, mutation of isozyme UGT1A6 leading to highly reduced glucuronidation activity and altered kinetics compared to the wild-type enzyme); D454A (site-directed mutagenesis, mutation of isozyme UGT1A6 leading to reduced glucuronidation activity and altered kinetics compared to the wild-type enzyme); D488A (site-directed mutagenesis, mutation of isozyme UGT1A6, inactive mutant); E287A (site-directed mutagenesis, mutation of isozyme UGT1A6 leading to 1.4fold reduced glucuronidation activity compared to the wild-type enzyme); E289A (site-directed mutagenesis, mutation of isozyme UGT1A6 leading to 3.2fold reduced glucuronidation activity compared to the wild-type enzyme); E297A (site-directed mutagenesis, mutation of isozyme UGT1A6 leading to 2.0fold reduced glucuronidation activity compared to the wild-type enzyme); E314A (site-directed mutagenesis, mutation of isozyme UGT1A6 leading to 7.0fold reduced glucuronidation activity compared to the wild-type enzyme); E378A (site-directed mutagenesis, mutation of isozyme UGT1A6 leading to 150fold reduced glucuronidation activity compared to the wild-type enzyme); E378D (site-directed mutagenesis, mutation of isozyme UGT1A6 leading to reduced glucuronidation activity and altered kinetics compared to the wild-type enzyme); E378S (site-directed mutagenesis, mutation of isozyme UGT1A6 leading to reduced glucuronidation activity and altered kinetics compared to the wild-type enzyme); E461A (site-directed mutagenesis, mutation of isozyme UGT1A6 leading to 350fold reduced glucuronidation activity compared to the wild-type enzyme); E461D (site-directed mutagenesis, mutation of isozyme UGT1A6 leading to reduced glucuronidation activity and altered kinetics compared to the wild-type enzyme); E461Q (site-directed mutagenesis, mutation of isozyme UGT1A6 leading to reduced glucuronidation activity and altered kinetics compared to the wild-type enzyme); E461S (site-directed mutagenesis, mutation of isozyme UGT1A6 leading to reduced glucuronidation activity and altered kinetics compared to the wild-type enzyme); H39P (site-directed mutagenesis, mutation of His39 residue of isozyme UGT1A1 to proline leads to loss of glucuronidation of phenols but not of estrogens); H40P (site-directed mutagenesis, replacing of His40 residue of isozyme UGT1A3 with proline shifts the substrate specificity toward that of isozyme UGT1A4 with loss of glucuronidation of phenolic substrates); P40H (site-directed mutagenesis, replacing Pro-40 of isozyme UGT1A4 by histidine expands the glucuronidation activity of the enzyme to phenolic and carboxylic compounds, therefore, leading to UGT1A3-type isoform in terms of substrate specificity)
pH optimum: 7.4 (assay at)
Temperature optimum: 37 °C (assay at)
Cloning: expression of wild-type and mutant isozymes in Pichia pastoris
Names used: UDP-glucuronosyltransferase; UDP-glucuronosyltransferase 1A1; UGT

Operana, T.N.; Tukey, R.H. Oligomerization of the UDP-glucuronosyltransferase 1A proteins: Homo- and heterodimerization analysis by fluorescence resonance energy transfer and co-immunoprecipitation (2007), J. Biol. Chem., 282, 4821-4829.
Organisms: Homo sapiens
Protein: UGT1A9 (O60656), UGT1A6 (P19224), UGT1A1 (P22309), UGT1A4 (P22310), UGT1A3 (P35503), UGT1A7 (Q9HAW7), UGT1A10 (Q9HAW8), UGT1A8 (Q9HAW9) (UGT1A9 (O60656): isozyme UGT1A9; isozyme UGT1A9; UGT1A6 (P19224): isozyme UGT1A6; isozyme UGT1A6; UGT1A1 (P22309): isozyme UGT1A1; isozyme UGT1A1; UGT1A4 (P22310): isozyme UGT1A4; isozyme UGT1A4; UGT1A3 (P35503): isozyme UGT1A3; isozyme UGT1A3; UGT1A7 (Q9HAW7): isozyme UGT1A7; isozyme UGT1A7; UGT1A10 (Q9HAW8): isozyme UGT1A10; isozyme UGT1A10; UGT1A8 (Q9HAW9): isozyme UGT1A8; isozyme UGT1A8)
Natural substrates and products: the UGT1A family of proteins forms oligomerized complexes in the membrane, a property that may influence function and substrate selectivity; UDP-D-glucuronate + acceptor -> UDP + acceptor beta-D-glucuronoside (UDP-glucuronosyltransferases are membrane-bound proteins localized to the endoplasmic reticulum and catalyze the formation of beta-D-glucopyranosiduronic acids using UDP-D-glucuronic acid and acceptor substrates such as drugs, steroids, bile acids, xenobiotics, and dietary nutrients)
Substrates and products: UDP-D-glucuronate + 2-naphthol -> UDP + 2-naphthyl beta-D-glucuronoside (isozyme UGT1A7); UDP-D-glucuronate + acceptor -> UDP + acceptor beta-D-glucuronoside; UDP-D-glucuronate + octylgallate -> UDP + octylgallate beta-D-glucuronoside (isozyme UGT1A1); UDP-D-glucuronate + octylgallate -> UDP + octylgallate beta-D-glucuronoside (isozyme UGT1A3)
Metals and ions: Mg2+
Localisation: endoplasmic reticulum membrane
Subunits: x * 86000, CFP-tagged recombinant UGT1A enzyme, SDS-PAGE, x * 56000, HA-tagged recombinant UGT1A enzyme, SDS-PAGE; x * 86000, CFP-tagged recombinant UGT1A1, SDS-PAGE, x * 56000, HA-tagged recombinant UGT1A1, SDS-PAGE; x * 86000, CFP-tagged recombinant UGT1A10, SDS-PAGE, x * 56000, HA-tagged recombinant UGT1A10, SDS-PAGE; x * 86000, CFP-tagged recombinant UGT1A3, SDS-PAGE, x * 56000, HA-tagged recombinant UGT1A3, SDS-PAGE; x * 86000, CFP-tagged recombinant UGT1A6, SDS-PAGE, x * 56000, HA-tagged recombinant UGT1A6, SDS-PAGE; x * 86000, CFP-tagged recombinant UGT1A7, SDS-PAGE, x * 56000, HA-tagged recombinant UGT1A7, SDS-PAGE; x * 86000, CFP-tagged recombinant UGT1A8, SDS-PAGE, x * 56000, HA-tagged recombinant UGT1A8, SDS-PAGE; x * 86000, CFP-tagged recombinant UGT1A9, SDS-PAGE, x * 56000, HA-tagged recombinant UGT1A9, SDS-PAGE; isozyme UGT1A1 self-oligomerizes to homodimers. Isozyme UGT1A1 is capable of binding with isozymes UGT1A3, UGT1A4, UGT1A6, UGT1A7, UGT1A8, UGT1A9, and UGT1A10 to form heterodimers; isozyme UGT1A10 self-oligomerizes to homodimers. Isozyme UGT1A1 is capable of binding with UGT1A10 to form heterodimers; isozyme UGT1A3 self-oligomerizes to homodimers. Isozyme UGT1A1 is capable of binding with UGT1A3 to form heterodimers; isozyme UGT1A4 self-oligomerizes to homodimers. Isozyme UGT1A1 is capable of binding with UGT1A4 to form heterodimers; isozyme UGT1A6 self-oligomerizes to homodimers. Isozyme UGT1A1 is capable of binding with UGT1A6 to form heterodimers; isozyme UGT1A7 self-oligomerizes to homodimers. Isozyme UGT1A1 is capable of binding with UGT1A7 to form heterodimers; isozyme UGT1A8 self-oligomerizes to homodimers. Isozyme UGT1A1 is capable of binding with UGT1A8 to form heterodimers; isozyme UGT1A9 self-oligomerizes to homodimers. Isozyme UGT1A1 is capable of binding with UGT1A9 to form heterodimers
Molecular weight: 56000 Da (x * 86000, CFP-tagged recombinant UGT1A enzyme, SDS-PAGE, x * 56000, HA-tagged recombinant UGT1A enzyme, SDS-PAGE); 56000 Da (x * 86000, CFP-tagged recombinant UGT1A1, SDS-PAGE, x * 56000, HA-tagged recombinant UGT1A1, SDS-PAGE); 56000 Da (x * 86000, CFP-tagged recombinant UGT1A10, SDS-PAGE, x * 56000, HA-tagged recombinant UGT1A10, SDS-PAGE); 56000 Da (x * 86000, CFP-tagged recombinant UGT1A3, SDS-PAGE, x * 56000, HA-tagged recombinant UGT1A3, SDS-PAGE); 56000 Da (x * 86000, CFP-tagged recombinant UGT1A6, SDS-PAGE, x * 56000, HA-tagged recombinant UGT1A6, SDS-PAGE); 56000 Da (x * 86000, CFP-tagged recombinant UGT1A7, SDS-PAGE, x * 56000, HA-tagged recombinant UGT1A7, SDS-PAGE); 56000 Da (x * 86000, CFP-tagged recombinant UGT1A8, SDS-PAGE, x * 56000, HA-tagged recombinant UGT1A8, SDS-PAGE); 56000 Da (x * 86000, CFP-tagged recombinant UGT1A9, SDS-PAGE, x * 56000, HA-tagged recombinant UGT1A9, SDS-PAGE); 86000 Da (x * 86000, CFP-tagged recombinant UGT1A enzyme, SDS-PAGE, x * 56000, HA-tagged recombinant UGT1A enzyme, SDS-PAGE); 86000 Da (x * 86000, CFP-tagged recombinant UGT1A1, SDS-PAGE, x * 56000, HA-tagged recombinant UGT1A1, SDS-PAGE); 86000 Da (x * 86000, CFP-tagged recombinant UGT1A10, SDS-PAGE, x * 56000, HA-tagged recombinant UGT1A10, SDS-PAGE); 86000 Da (x * 86000, CFP-tagged recombinant UGT1A3, SDS-PAGE, x * 56000, HA-tagged recombinant UGT1A3, SDS-PAGE); 86000 Da (x * 86000, CFP-tagged recombinant UGT1A6, SDS-PAGE, x * 56000, HA-tagged recombinant UGT1A6, SDS-PAGE); 86000 Da (x * 86000, CFP-tagged recombinant UGT1A7, SDS-PAGE, x * 56000, HA-tagged recombinant UGT1A7, SDS-PAGE); 86000 Da (x * 86000, CFP-tagged recombinant UGT1A8, SDS-PAGE, x * 56000, HA-tagged recombinant UGT1A8, SDS-PAGE); 86000 Da (x * 86000, CFP-tagged recombinant UGT1A9, SDS-PAGE, x * 56000, HA-tagged recombinant UGT1A9, SDS-PAGE)
pH optimum: 7.6 (assay at)
Temperature optimum: 37 °C (assay at)
Cloning: expression of isozyme UGT1A10 as HA-tagged or CFP-fusion protein in COS cells; expression of UGT1A1 isozyme as HA-tagged or CFP-fusion protein in COS cells; expression of UGT1A3 as HA-tagged or CFP-fusion protein in COS cells; expression of UGT1A4 as HA-tagged or CFP-fusion protein in COS cells; expression of UGT1A6 as HA-tagged or CFP-fusion protein in COS cells; expression of UGT1A7 as HA-tagged or CFP-fusion protein in COS cells; expression of UGT1A8 as HA-tagged or CFP-fusion protein in COS cells; expression of UGT1A9 isozyme as HA-tagged or CFP-fusion protein in COS cells
Names used: UDP-glucuronosyltransferase; UGT; UGT1A10; UGT1A3; UGT1A4; UGT1A6; UGT1A7; UGT1A8; UGT1A9

Basu, N.K.; Kole, L.; Basu, M.; Chakraborty, K.; Mitra, P.S.; Owens, I.S. The major chemical-detoxifying system of UDP-glucuronosyltransferases requires regulated phosphorylation supported by protein kinase C (2008), J. Biol. Chem., 283, 23048-23061.
Organisms: Homo sapiens
Natural substrates and products: UDP-D-glucuronate + acceptor -> UDP + acceptor beta-D-glucuronoside (protein kinases are involved in UGT regulation, UGTs inactivate aromatic-like metabolites and a vast number of dietary and environmental chemicals, which reduces the risk of toxicities, mutagenesis, and carcinogenesis, primarily in liver, kidney, and gastrointestinal tract, overview)
Substrates and products: specific phospho-groups in UGT1A7 determine substrate selections, suggests regulated phosphorylation allows adaptations regarding differential phosphate utilization by UGTs to function efficiently; UDP-D-glucuronate + 4-nitrophenol -> UDP + 4-nitrophenyl beta-D-glucuronoside; UDP-D-glucuronate + 5alpha-androstane-3alpha,17beta-diol -> UDP + ?; UDP-D-glucuronate + acceptor -> UDP + acceptor beta-D-glucuronoside; UDP-D-glucuronate + anthraflavic acid -> UDP + ?; UDP-D-glucuronate + apigenin -> UDP + apigenin 7-O-beta-D-glucuronoside; UDP-D-glucuronate + bilirubin -> UDP + ?; UDP-D-glucuronate + capsaicin -> UDP + capsaicin beta-D-glucuronoside; UDP-D-glucuronate + curcumin -> UDP + curcumin beta-D-glucuronoside (low activity, can reverse the inhibitory effect of curcumin on UGTs); UDP-D-glucuronate + estriol -> UDP + estriol 3-O-beta-D-glucuronoside; UDP-D-glucuronate + eugenol -> UDP + eugenol beta-D-glucuronoside; UDP-D-glucuronate + phenolphthalein -> UDP + phenolphthalein beta-D-monoglucuronoside; UDP-D-glucuronate + phloretin -> UDP + ?
Activators (+): the regulatory domain of PKC leading to activation, and H2O2 activates PKC via increased phosphorylation of tyrosine in its catalytic domain
Inhibitors (-): calphostin-C; curcumin (reversable by low glucuronidation activity with curcumin as substrate, overview); inhibition of UGT activity by PKCepsilon-specific antagonist peptide or by PKCapsilon-targeted destruction with PKCepsilon-specific small interference RNA and activation of curcumin-down-regulated UGTs with typical PKC agonists verify a central PKC role in glucuronidation, overview. UGT down-regulation by the tyrosine kinase-specific inhibitor, herbimycin-A, suggests cellular oxidant-/H2O2-activated PKC via tyrosine phosphorylation also plays a role in sustaining UGT activity
Localisation: endoplasmic reticulum (co-localization of UGTs with protein kinases C, overview)
Source tissue: colon; gastrointestinal tract; kidney; liver; LS-180 cell
Post-translational modification: phosphoprotein (UGT isozymes are phosphorylated by active protein kinases Cepsilon, Calpha, and Cgamma, analysis of UGT phosphorylation, overview)
Subunits: x * 52000-55000, SDS-PAGE
pH range: 6.4-7.6
Temperature optimum: 37 °C (assay at)
Cloning: expression of UGT isozymes in COS-1 cells with co-localization of isozyme UGT1A7His and PKCepsilon and of isoyzme UGT1A10His andPKCalpha orPKCgamma
Names used: UDP-glucuronosyltransferase; UGT

Liu, H.; He, Y.; Hu, Y.; Liu, Y.; Zhang, J.; Li, W.; Wang, Z.; Yang, L. Determination of UDP-glucuronosyltransferase UGT2B7 activity in human liver microsomes by ultra-performance liquid chromatography with MS detection (2008), J. Chromatogr. B, 870, 84-90.
Organisms: Homo sapiens
Protein: UGT2B7 (P16662) (isozyme UGT2B7)
Substrates and products: UDP-D-glucuronate + 3'-azido-3'-deoxythymidine -> UDP + 3'-azido-3'-deoxythymidine 5'-O-beta-D-glucuronoside (model substrate for determination of glucuronidation with respect to specificity, linearity, detection limit, recovery, stability, precision and accuracy, method development and validation for assay and chromatographic determination of reaction products, overview)
Metals and ions: Mg2+
Inhibitors (-): fluconazole (a UGT2B7 selective inhibitor)
IC50: 0.98 mM for fluconazole (pH 7.4, 37°C)
KM: kinetic analysis, overview; 0.551 mM for 3'-azido-3'-deoxythymidine (pH 7.4, 37°C)
Localisation: microsome
Source tissue: liver
pH optimum: 7.4 (assay at)
Temperature optimum: 37 °C (assay at)
Names used: UDP-glucuronosyltransferase; UGT2B7

Gaganis, P.; Miners, J.O.; Brennan, J.S.; Thomas, A.; Knights, K.M. Human renal cortical and medullary UDP-glucuronosyltransferases (UGTs): immunohistochemical localization of UGT2B7 and UGT1A enzymes and kinetic characterization of S-naproxen glucuronidation (2007), J. Pharmacol. Exp. Ther., 323, 422-430.
Organisms: Homo sapiens
Protein: isozymes UGT1A and UGT2B7
Natural substrates and products: UDP-alpha-D-glucuronate + (S)-naproxen -> UDP + beta-D-glucuronosyl (S)-naproxen; UDP-D-glucuronate + acceptor -> UDP + acceptor beta-D-glucuronoside (potential role of UGTs in regulating aldosterone)
Substrates and products: UDP-D-glucuronate + acceptor -> UDP + acceptor beta-D-glucuronoside
KM: 0.034 mM for S-naproxen (pH 7.4, 37°C, renal cortex microsomes); 0.045 mM for S-naproxen (pH 7.4, 37°C, renal medulla microsomes)
Localisation: microsome
Source tissue: kidney (with the exception of the glomerulus, Bowmans capsule, and renal vasculature, isozymes UGT1A and UGT2B7 are expressed throughout the proximal and distal convoluted tubules, the loops of Henle, and the collecting ducts. Additionally, UGT1A and UGT2B7 expression occurs in the macula densa, immunolocalization of isozymes UGT1A and UGT2B7 in the renal cortex, overview)
pH optimum: 7.4 (assay at)
Temperature optimum: 37 °C (assay at)
Names used: UDP-glucuronosyltransferase; UGT

Zielinska, A.; Lichti, C.F.; Bratton, S.; Mitchell, N.C.; Gallus-Zawada, A.; Le, V.H.; Finel, M.; Miller, G.P.; Radominska-Pandya, A.; Moran, J.H. Glucuronidation of monohydroxylated warfarin metabolites by human liver microsomes and human recombinant UDP-glucuronosyltransferases (2008), J. Pharmacol. Exp. Ther., 324, 139-148.
Organisms: Homo sapiens
Protein: UGT1A1 (P22309), UGT1A10 (Q9HAW8), UGT1A8 (Q9HAW9) (UGT1A1 (P22309): isozyme UGT1A1; isozyme UGT1A1; UGT1A10 (Q9HAW8): isozyme UGT1A10; isozyme UGT1A10; UGT1A8 (Q9HAW9): isozyme UGT1A9; isozyme UGT1A9)
Natural substrates and products: UDP-D-glucuronate + 4'-hydroxy-warfarin -> UDP + 4'-hydroxy-warfarin beta-D-glucuronoside (substrate of isozyme UGT1A10); UDP-D-glucuronate + 6-hydroxy-warfarin -> UDP + 6-hydroxy-warfarin beta-D-glucuronoside (substrate of isozyme UGT1A1); UDP-D-glucuronate + 6-hydroxy-warfarin -> UDP + 6-hydroxy-warfarin beta-D-glucuronoside (substrate of isozyme UGT1A10); UDP-D-glucuronate + 7-hydroxy-warfarin -> UDP + 7-hydroxy-warfarin beta-D-glucuronoside (substrate of isozyme UGT1A1); UDP-D-glucuronate + 7-hydroxy-warfarin -> UDP + 7-hydroxy-warfarin beta-D-glucuronoside (substrate of isozyme UGT1A10); UDP-D-glucuronate + 8-hydroxy-warfarin -> UDP + 8-hydroxy-warfarin beta-D-glucuronoside (substrate of isozyme UGT1A1); UDP-D-glucuronate + 8-hydroxy-warfarin -> UDP + 8-hydroxy-warfarin beta-D-glucuronoside (substrate of isozyme UGT1A10); UDP-D-glucuronate + 8-hydroxy-warfarin -> UDP + 8-hydroxy-warfarin beta-D-glucuronoside (substrate of isozyme UGT1A9); UDP-D-glucuronate + acceptor -> UDP + acceptor beta-D-glucuronoside
Substrates and products: substrate specificity, UGT1A1 does not show activity with with (R)- and (S)-warfarin, racemic warfarin, or 10-hydroxywarfarin, overview; substrate specificity, UGT1A10 does not show activity with with (R)- and (S)-warfarin, racemic warfarin, or 10-hydroxywarfarin, overview; substrate specificity, UGT1A8, UGT1A4, UGT1A6, UGT1A7, and UGT2B7 do not show activity with with (R)- and (S)-warfarin, racemic warfarin, or 10-hydroxywarfarin, overview; substrate specificity, UGT1A9 does not show activity with with (R)- and (S)-warfarin, racemic warfarin, or 10-hydroxywarfarin, overview
Metals and ions: Mg2+
KM: kinetics
Localisation: microsome
Source tissue: liver
pH optimum: 7.4 (assay at)
Temperature optimum: 37 °C (assay at)
Names used: UDP-glucuronosyltransferase; UGT

Chouinard, S.; Yueh, M.F.; Tukey, R.H.; Giton, F.; Fiet, J.; Pelletier, G.; Barbier, O.; Belanger, A. Inactivation by UDP-glucuronosyltransferase enzymes: the end of androgen signaling (2008), J. Steroid Biochem. Mol. Biol., 109, 247-253.
Organisms: Homo sapiens
Protein: UGT2B7 (P16662), UGT2B15 (P54855) (isozyme UGT2B17; UGT2B7 (P16662): isozyme UGT2B7; isozyme UGT2B7; UGT2B15 (P54855): isozyme UGT2B15; isozyme UGT2B15)
Natural substrates and products: the role of UGT enzymes in the liver is recognized as a highly efficient and constitutive mechanism of detoxification of endogenous and exogenous compounds, particularly for steroid hormones, metabolism of adrenal and testicular steroid hormones, overview; UDP-D-glucuronate + acceptor -> UDP + acceptor beta-D-glucuronoside (conjugation by UDP-glucuronosyltransferase is the major pathway of androgen metabolism and elimination in the human); UDP-D-glucuronate + androstane-3alpha,17beta-diol -> UDP + ? (isozyme UGT2B15 in the liver); UDP-D-glucuronate + androstane-3alpha,17beta-diol -> UDP + ? (isozyme UGT2B17 in the liver); UDP-D-glucuronate + androstane-3alpha,17beta-diol -> UDP + ? (isozyme UGT2B7in the liver); UDP-D-glucuronate + androsterone -> UDP + androsterone 3-O-beta-D-glucuronoside (isozyme UGT2B15 in the liver); UDP-D-glucuronate + androsterone -> UDP + androsterone 3-O-beta-D-glucuronoside (isozyme UGT2B17 in the liver); UDP-D-glucuronate + androsterone -> UDP + androsterone 3-O-beta-D-glucuronoside (isozyme UGT2B7in the liver); UDP-D-glucuronate + dehydrotestosterone -> UDP + dehydrotestosterone 17-O-beta-D-glucuronoside (isozyme UGT2B15in the liver); UDP-D-glucuronate + dehydrotestosterone -> UDP + dehydrotestosterone 17-O-beta-D-glucuronoside (isozyme UGT2B17in the liver); UDP-D-glucuronate + dehydrotestosterone -> UDP + dehydrotestosterone 17-O-beta-D-glucuronoside (isozyme UGT2B7in the liver)
Substrates and products: UDP-D-glucuronate + acceptor -> UDP + acceptor beta-D-glucuronoside; UDP-D-glucuronate + androstane-3alpha,17beta-diol -> UDP + ? (isozyme UGT2B15); UDP-D-glucuronate + androstane-3alpha,17beta-diol -> UDP + ? (isozyme UGT2B17); UDP-D-glucuronate + androstane-3alpha,17beta-diol -> UDP + ? (isozyme UGT2B7); UDP-D-glucuronate + androsterone -> UDP + androsterone 3-O-beta-D-glucuronoside (isozyme UGT2B15); UDP-D-glucuronate + androsterone -> UDP + androsterone 3-O-beta-D-glucuronoside (isozyme UGT2B17); UDP-D-glucuronate + androsterone -> UDP + androsterone 3-O-beta-D-glucuronoside (isozyme UGT2B7); UDP-D-glucuronate + dehydrotestosterone -> UDP + dehydrotestosterone 17-O-beta-D-glucuronoside (isozyme UGT2B15); UDP-D-glucuronate + dehydrotestosterone -> UDP + dehydrotestosterone 17-O-beta-D-glucuronoside (isozyme UGT2B17); UDP-D-glucuronate + dehydrotestosterone -> UDP + dehydrotestosterone 17-O-beta-D-glucuronoside (isozyme UGT2B7)
Source tissue: liver (isozyme UGT2B7); liver (isozyme UGT2B15); liver (isozyme UGT2B17); prostate (isozyme UGT2B15, immunohistochemic analysis of isozyme distribution, UGT2B15 occurs in luminal epithelial cells, overview); prostate (isozyme UGT2B17, immunohistochemic analysis of isozyme distribution, overview); skin (isozyme UGT2B15); skin (isozyme UGT2B17)
Variants: D85Y (naturally occuring polymorphism in UGT2B15 gene, Vmax of the Y allele is approximately twofold greater than the enzyme resulting from the D allele)
Cloning: phylogenetic tree of the 18 human UDP-glucuronosyltransferases
Names used: UDP-glucuronosyltransferase; UGT

Hoehle, S.I.; Pfeiffer, E.; Metzler, M. Glucuronidation of curcuminoids by human microsomal and recombinant UDP-glucuronosyltransferases (2007), Mol. Nutr. Food Res., 51, 932-938.
Organisms: Homo sapiens
Natural substrates and products: The phenolic glucuronidation of the curcuminoids is predominantly catalyzed by hepatic isozyme UGT1A1 and intestinal isozymes UGT1A8 and UGT1A10, whereas isozymes UGT1A9, UGT2B7, and UGT1A8 exhibit high activities for hexahydro-curcuminoids, substrate specificities of recombinant isozymes in insect cell microsomes, overview; UDP-D-glucuronate + acceptor -> UDP + acceptor beta-D-glucuronoside (glucuronidation is a major phase II conjugation reaction of numerous xenobiotic as well as endobiotic compounds); UDP-D-glucuronate + bisdemethoxy-curcumin -> UDP + bisdemethoxy-curcumin phenolic beta-D-monoglucuronide; UDP-D-glucuronate + curcumin -> UDP + curcumin phenolic beta-D-monoglucuronide (glucuronidation is an important pathway in the metabolism of curcumin); UDP-D-glucuronate + demethoxy-curcumin -> UDP + demethoxy-curcumin phenolic beta-D-monoglucuronide
Substrates and products: UDP-D-glucuronate + 17beta-estradiol -> UDP + 17beta-estradiol-3-O-beta-D-glucuronoside; UDP-D-glucuronate + 4-(trifluoromethyl)-umbelliferone -> UDP + 4-(trifluoromethyl)-umbelliferone beta-D-glucuronoside; UDP-D-glucuronate + acceptor -> UDP + acceptor beta-D-glucuronoside; UDP-D-glucuronate + curcumin -> UDP + curcumin phenolic beta-D-monoglucuronide; UDP-D-glucuronate + propofol -> UDP + propofol beta-D-glucuronoside
KM: 0.17 mM for propofol (pH 7.5, 37°C, isozyme UGT1A9)
Specific activity: 0.000045 µmol/min/mg (substrate curcumin in liver microsomes); 0.000128 µmol/min/mg (substrate propofol in liver microsomes)
Localisation: microsome
Source tissue: intestine; liver
pH optimum: 7.5 (assay at)
Temperature optimum: 37 °C (assay at)
Cloning: expression of several human isozymes in Spodoptera frugiperda Sf9 cells using the baculovirus transfection method
Names used: UDP-glucuronosyltransferase